One subsystem of iETEC_1333, a genome-scale metabolic model of Escherichia coli ETEC H10407: 10 reactions and 9 genes.

- ATP + Alpha-D-Ribose 5-phosphate ⇌ AMP + H+ + 5-Phospho-alpha-D-ribose 1-diphosphate in the cytosol. Phosphoribosylpyrophosphate synthetase (EC 2.7.6.1), encoded by ETEC_1311. MetaNetX MNXR103215.
- ATP + 5-Phospho-alpha-D-ribose 1-diphosphate → Diphosphate + 1-(5-Phosphoribosyl)-ATP in the cytosol. ATP phosphoribosyltransferase (EC 2.4.2.17), encoded by ETEC_2163. Rhea 18476, 18475; KEGG R01071; MetaNetX MNXR96132.
- H2O + 1-(5-Phosphoribosyl)-ATP → H+ + Diphosphate + 1-(5-Phosphoribosyl)-AMP in the cytosol. Phosphoribosyl-ATP pyrophosphatase (EC 3.6.1.31), encoded by ETEC_2170. Rhea 22829, 22828; KEGG R04035; MetaNetX MNXR103155.
- H2O + 1-(5-Phosphoribosyl)-AMP → 1-(5-Phosphoribosyl)-5-[(5-phosphoribosylamino)methylideneamino]imidazole-4-carboxamide in the cytosol. Phosphoribosyl-AMP cyclohydrolase (EC 3.5.4.19), encoded by ETEC_2170. Rhea 20049, 20050; KEGG R04037; MetaNetX MNXR103154.
- 1-(5-Phosphoribosyl)-5-[(5-phosphoribosylamino)methylideneamino]imidazole-4-carboxamide ⇌ 5-[(5-phospho-1-deoxyribulos-1-ylamino)methylideneamino]-1-(5-phosphoribosyl)imidazole-4-carboxamide in the cytosol. 1-(5-phosphoribosyl)-5-[(5-phosphoribosylamino)methylideneamino)imidazole-4-carboxamide isomerase (EC 5.3.1.16), encoded by ETEC_2168. Rhea 15471, 15472; KEGG R04640; MetaNetX MNXR103169.
- L-Glutamine + 5-[(5-phospho-1-deoxyribulos-1-ylamino)methylideneamino]-1-(5-phosphoribosyl)imidazole-4-carboxamide → 5-Amino-1-(5-Phospho-D-ribosyl)imidazole-4-carboxamide + D-erythro-1-(Imidazol-4-yl)glycerol 3-phosphate + L-Glutamate + H+ in the cytosol. Imidazole-glycerol-3-phosphate synthase (EC 4.1.3.-, 2.4.2.-), encoded by ETEC_2167 and ETEC_2169. Rhea 24796, 24794; KEGG R04558; MetaNetX MNXR100811.
- D-erythro-1-(Imidazol-4-yl)glycerol 3-phosphate → H2O + 3-(Imidazol-4-yl)-2-oxopropyl phosphate in the cytosol. Imidazoleglycerol-phosphate dehydratase (EC 4.2.1.19), encoded by ETEC_2166. Rhea 11041, 11043; KEGG R03457; MetaNetX MNXR100813.
- L-Glutamate + 3-(Imidazol-4-yl)-2-oxopropyl phosphate → 2-Oxoglutarate + L-Histidinol phosphate in the cytosol. Histidinol-phosphate transaminase (EC 2.6.1.9), encoded by ETEC_2165. Rhea 23747, 23745; KEGG R03243; MetaNetX MNXR95852.
- H2O + L-Histidinol phosphate → L-Histidinol + Phosphate in the cytosol. Histidinol-phosphatase (EC 3.1.3.15), encoded by ETEC_2166. Rhea 14466, 14467; KEGG R03013; MetaNetX MNXR100642.
- H2O + L-Histidinol + 2 NAD+ → 3 H+ + L-Histidine + 2 NADH in the cytosol. Histidinol dehydrogenase (EC 1.1.1.23), encoded by ETEC_2164. Rhea 20641, 20642; KEGG R01158; MetaNetX MNXR100587.

Genes: ETEC_2163, ETEC_2164, ETEC_2166, ETEC_2165, ETEC_2167, ETEC_2169, ETEC_2170, ETEC_2168, ETEC_1311

Subsystem: Histidine Metabolism